MNXR160629: Poly 3 hydroxyalkanoate polymerase R 3 Hydroxyacetylthiohexanoyl CoA

Reaction: C60 Medium chain length acetylthio Polyhydroxyalkanoate + CoA = Pre existent Polyhydroxyalkanoate granule + 3 Hydroxy 6 acetylthiohexanoyl CoA
Not balanced or not checked.

The same reaction in each source database:
- BiGG PHAPCT60 (Poly 3 hydroxyalkanoate polymerase R 3 Hydroxyacetylthiohexanoyl CoA): Coenzyme A + C60 Medium chain length acetylthio Polyhydroxyalkanoate = Pre existent Polyhydroxyalkanoate granule + 3 Hydroxy 6 acetylthiohexanoyl CoA
